MNXR118499: vitamin D3 24-hydroxylase

Reaction: 2 an oxidized adrenodoxin (MNXM1195) + (1S)-1,25-dihydroxy-24-oxocalciol (MNXM735796) + 2 H2O (WATER) = 2 H(+) (MNXM1) + O2 (MNXM735438) + calcitetrol (MNXM736303) + 2 a reduced  adrenodoxin (MNXM804)
Mass and charge balanced.
Compounds:
- an oxidized adrenodoxin (MNXM1195; metacycM:Oxidized-adrenal-ferredoxins), Fe2S2*8, charge 2, SMILES [*][*][Fe+3]1([*][*])[S-2][Fe+3]([*][*])([*][*])[S-2]1
- (1S)-1,25-dihydroxy-24-oxocalciol (MNXM735796; metacycM:CPD-15059), C27H42O4, charge 0, SMILES C=C1/C(=C/C=C2\CCC[C@]3(C)[C@@H]([C@H](C)CCC(=O)C(C)(C)O)CC[C@@H]23)C[C@@H](O)C[C@@H]1O
- H2O (WATER; mnx:WATER), H2O, charge 0, SMILES [H]O[H]
- H(+) (MNXM1; mnx:PROTON), H, charge 1, SMILES [H+]
- O2 (MNXM735438; chebi:15379), O2, charge 0, SMILES O=O
- calcitetrol (MNXM736303; metacycM:CPD-10577), C27H44O4, charge 0, SMILES C=C1/C(=C/C=C2\CCC[C@]3(C)[C@@H]([C@H](C)CC[C@@H](O)C(C)(C)O)CC[C@@H]23)C[C@@H](O)C[C@@H]1O
- a reduced  adrenodoxin (MNXM804; metacycM:Reduced-adrenal-ferredoxins), Fe2S2*8, charge 1, SMILES [*][*][Fe+2]1([*][*])[S-2][Fe+3]([*][*])([*][*])[S-2]1
EC numbers: 1.14.15.16 (vitamin D3 24-hydroxylase)

The same reaction in each source database:
- MetaCyc RXN-14052: calcitetrol + 2 a reduced  adrenodoxin + 2 H+ + dioxygen => (1S)-1,25-dihydroxy-24-oxocalciol + 2 an oxidized adrenodoxin + 2 H2O
- ModelSEED rxn47412: O2 + 2 H+ + Calcitetrol + 2 Reduced-adrenal-ferredoxins = 2 H2O + 2 Oxidized-adrenal-ferredoxins + (1S)-1,25-dihydroxy-24-oxocalciol
